RHEA:59872: L-seryl-[protein] + UDP-N-acetyl-alpha-D-glucosamine = 3-O-[N-acetyl-alpha-D-glucosaminyl]-L-seryl-[protein] + UDP + H(+)

Left side:
- L-seryl-[protein]: GENERIC:9863; reactive part L-serine residue (CHEBI:29999)
- UDP-N-acetyl-alpha-D-glucosamine [UDP-N-acetyl-α-D-glucosamine(2−)]: CHEBI:57705; formula C17H25N3O17P2, charge -2; SMILES CC(=O)N[C@H]1[C@@H](OP(=O)([O-])OP(=O)([O-])OC[C@H]2O[C@@H](n3ccc(=O)[nH]c3=O)[C@H](O)[C@@H]2O)O[C@H](CO)[C@@H](O)[C@@H]1O
Right side:
- 3-O-[N-acetyl-alpha-D-glucosaminyl]-L-seryl-[protein]: GENERIC:15471; reactive part O-(N-acetyl-alpha-D-glucosaminyl)-L-serine residue (CHEBI:143279)
- UDP [UDP(3−)]: CHEBI:58223; formula C9H11N2O12P2, charge -3; SMILES O=c1ccn([C@@H]2O[C@H](COP(=O)([O-])OP(=O)([O-])[O-])[C@@H](O)[C@H]2O)c(=O)[nH]1
- H(+) [hydron]: CHEBI:15378; formula H, charge 1; SMILES [H+]
Reaction SMILES (left to right): *N[C@@H](CO)C(*)=O.CC(=O)N[C@H]1[C@@H](OP(=O)([O-])OP(=O)([O-])OC[C@H]2O[C@@H](N3C=CC(=O)NC3=O)[C@H](O)[C@@H]2O)O[C@H](CO)[C@@H](O)[C@@H]1O>>*N[C@@H](CO[C@H]1O[C@H](CO)[C@@H](O)[C@H](O)[C@H]1NC(C)=O)C(*)=O.O=C1C=CN([C@@H]2O[C@H](COP(=O)([O-])OP(=O)([O-])[O-])[C@@H](O)[C@H]2O)C(=O)N1.[H+]
Status: approved, chemically balanced.

Enzymes curated in Swiss-Prot (5 proteins, 5 organisms):
- Limosilactobacillus reuteri subsp. suis (strain ATCC 53608 / LMG 31752 / 1063) (Lactobacillus reuteri): gtfA, UDP-N-acetylglucosamine--peptide N-acetylglucosaminyltransferase GtfA subunit (A0A0S4NM89; curator inference; PMID:30371779)
- Streptococcus agalactiae: gtfA, UDP-N-acetylglucosamine--peptide N-acetylglucosaminyltransferase GtfA subunit (Q3S2Y2; by sequence model)
- Streptococcus gordonii: gtfA, UDP-N-acetylglucosamine--peptide N-acetylglucosaminyltransferase GtfA subunit (Q9AET5; curator inference; PMID:26884191)
- Streptococcus parasanguinis: gtfA, UDP-N-acetylglucosamine--peptide N-acetylglucosaminyltransferase GtfA subunit (A1C3L9; by sequence model)
- Streptococcus pneumoniae serotype 4 (strain ATCC BAA-334 / TIGR4): gtfA, UDP-N-acetylglucosamine--peptide N-acetylglucosaminyltransferase GtfA subunit (A0A0H2URG7; curator inference; PMID:24936067)

Literature: PMID:30371779
